ERBB4 (erb-b2 receptor tyrosine kinase 4)
Homo sapiens, PhosphoSitePlus regulatory sites

Protein type: EC 2.7.10.1; KINASE; Kinase, protein; Membrane protein, integral; Protein kinase, TK; Protein kinase, tyrosine (receptor)
UniProt: Q15303

Modified sites with a known effect (21):
- T699 phosphorylation: TELVEPLtPSGTAPN | function: enzymatic activity, inhibited; phosphorylation | process: signaling pathway regulation | note: downregulates phosphorylation of Y1284; MEK-ERK pathway-dependent feedback inhibition of HER4 activation | PMID 31053301
- K714 sumoylation: QAQLRILkETELKRV | function: molecular association, regulation; intracellular localization; phosphorylation | process: cell differentiation, induced; signaling pathway regulation | protein binding: Exportin-1 (induced) | note: nuclear accumulation regulated by Exportin-1-dependent nuclear export, increases autophosphorylation, required for the RIP-mediated nuclear signaling of ErbB4 ICD in mammary epithelial cells | PMID 28974580
- Y733 phosphorylation: SGAFGTVyKGIWVPE | domain PK_Tyr_Ser-Thr | function: molecular association, regulation | protein binding: SHC1 (induced) | PMID 16729043
- Y875 phosphorylation: LEGDEKEyNADGGKM | domain PK_Tyr_Ser-Thr | function: molecular association, regulation | protein binding: PLCG2 (induced) | PMID 18721752
- Y984 phosphorylation: MARDPQRyLVIQGDD | function: molecular association, regulation | protein binding: STAT5A (induced); SHP-2 (induced) | PMID 16729043
- Y1022 phosphorylation: DMMDAEEyLVPQAFN | function: molecular association, regulation | process: cell motility, induced | protein binding: CSK (induced); VAV3 (induced); CRK (induced) | PMID 16729043; 32561640
- Y1035 phosphorylation: FNIPPPIyTSRARID | function: molecular association, regulation | protein binding: STAT1 (induced) | PMID 18721752
- S1051 phosphorylation: NRSEIGHsPPPAYTP | function: enzymatic activity, inhibited | process: signaling pathway regulation | note: MEK-ERK pathway-dependent feedback inhibition of HER4 activation | PMID 31053301
- Y1056 phosphorylation: GHSPPPAyTPMSGNQ | function: activity, induced; molecular association, regulation | process: cell growth, altered | protein binding: PIK3C2A (induced); Arg (induced); PIK3R3 (induced); PIK3R2 (induced); CBL (induced); PIK3R1 (induced) | note: critical for HER4 activity to inhibit colony formation | PMID 16729043; 16934755; 18721752; 8617750
- Y1081 phosphorylation: EQGVSVPyRAPTSTI | function: molecular association, regulation | protein binding: Arg (induced); CRK (induced) | PMID 18721752
- Y1128 phosphorylation: EDSSTQRySADPTVF | function: molecular association, regulation | protein binding: Src (induced); STAT1 (induced) | PMID 18721752
- Y1150 phosphorylation: GELDEEGyMTPMRDK | function: molecular association, regulation | protein binding: Arg (induced); Syk (induced); CRK (induced) | PMID 18721752
- Y1162 phosphorylation: RDKPKQEyLNPVEEN | function: molecular association, regulation; enzymatic activity, induced | process: cell motility, induced; cell growth, induced; apoptosis, inhibited | protein binding: GRB2 (induced); Arg (induced); VAV2 (induced); VAV3 (induced) | PMID 16729043; 18721752; 19718025; 32561640
- Y1188 phosphorylation: QALDNPEyHNASNGP | function: molecular association, regulation | protein binding: GRB2 (induced); Arg (induced); SHC1 (induced) | PMID 16729043; 18721752; 8617750
- Y1202 phosphorylation: PPKAEDEyVNEPLYL | function: molecular association, regulation | protein binding: GRB2 (induced); Syk (induced) | PMID 16729043; 18721752
- Y1208 phosphorylation: EYVNEPLyLNTFANT | function: molecular association, regulation | protein binding: GRB2 (induced) | PMID 16729043
- Y1221 phosphorylation: NTLGKAEyLKNNILS | function: molecular association, regulation | protein binding: GRB2 (induced) | PMID 16729043
- Y1242 phosphorylation: KAFDNPDyWNHSLPP | function: molecular association, regulation | protein binding: GRB2 (induced); Arg (induced); SHC1 (induced) | PMID 16729043; 18721752; 8617750
- Y1258 phosphorylation: STLQHPDyLQEYSTK | function: molecular association, regulation | protein binding: SHC1 (induced) | PMID 18721752
- Y1268 phosphorylation: EYSTKYFyKQNGRIR | function: molecular association, regulation | protein binding: GRB2 (induced); NCK2 (induced) | PMID 16729043
- Y1284 phosphorylation: IVAENPEyLSEFSLK | function: molecular association, regulation; enzymatic activity, induced | process: cell growth, induced; apoptosis, inhibited | protein binding: SHC1 (induced) | PMID 16729043; 19718025
